microRNA: mmu-miR-294-3p
Species: Mus musculus
Database: miRTarBase
Content: experimentally tested microRNA to target interactions; genes are those of the organism named

Repressed targets with strong evidence (1):
- Cdkn1a (cyclin dependent kinase inhibitor 1A): Luciferase reporter assay, qRT-PCR, Western blot (site CCTCAGACCTGAATAGCACTTT, ACCGTGGGTGTCAAAGCACTTA); PMID 18978791

Weak evidence from HITS-CLIP, PMID 21258322 (61):
Hpgds, Asxl2, Ercc4, Ca5b, Cd300a, Cxcl11, Mau2, Gad2, Il10rb, Gabpb2, Abl2, Pwwp2a, Mc1r, Npy1r, Dkc1, Tprkb, Ppp2r3d, Mtif2, Fbxl3, Zfp866, Anapc16, Adarb1, Tmlhe, Hecw1, Elf1,
Glyctk, Ubxn2a, Stxbp4, Nav1, Chrnb4, Nol10, Diaph2, Chic1, Mpp7, Grm1, Mpv17, Magt1, Camk4, Tmem245, Trim56, Nucleolin, Tns4, Kif5b, Hyal1, Emc8, Samd8, H2-T3, Chek2, Ybey, Ogdh,
Zfp607b, Luc7l2, A830018L16Rik, Ddx11, Glrx2, Slc6a2, Zfp882, Lpl, Usp45, Cntn2, Acat1

Weak evidence from HITS-CLIP, PMID 23142080 (2):
- Galnt4 (polypeptide N-acetylgalactosaminyltransferase 4)
- Fam168b (family with sequence similarity 168, member B)

Weak evidence from HITS-CLIP, PMID 23597149 (2):
Mup13 Mup7

Weak evidence from HITS-CLIP, PMID 25083871 (4):
Myl6b, Nfatc3, Zbtb41, Zfp568

Weak evidence from qRT-PCR, PMID 35202090 (4):
Slc7a1 Nos2 Slc7a2 Tnf
